MNXR190338: glyceraldehyde dehydrogenase (FAD-containing)

Reaction: AH2 + (R)-glycerate = A + D-glyceraldehyde + H2O
Not balanced or not checked.
Compounds:
- AH2 (MNXM1105763; chebi:17499), H4*, charge 0, SMILES [H][*]([H])([H])[H]
- (R)-glycerate (MNXM1136254; chebi:16659), C3H5O4, charge -1, SMILES O=C([O-])[C@H](O)CO
- A (MNXM35; chebi:13193), H4*, charge 0, SMILES [H][*]([H])([H])[H]
- D-glyceraldehyde (MNXM435; chebi:17378), C3H6O3, charge 0, SMILES O=C[C@H](O)CO
- H2O (WATER; mnx:WATER), H2O, charge 0, SMILES [H]O[H]
EC numbers: 1.2.99.8 (glyceraldehyde dehydrogenase (FAD-containing))

The same reaction in each source database:
- Rhea 36047: D-glyceraldehyde + A + H2O = (R)-glycerate + AH2 + H(+)
